capsazepine
organism not stated, Comparative Toxicogenomics Database, MeSH C071423

Capsazepine results in decreased activity of protein:
- TRPV1 (PMID 17038422)

Interactions in context:
- capsazepine inhibits the reaction [Acetylcholine results in increased activity of [CHRM3 protein co-treated with TRPV1 protein]] (PMID 18826653)
- capsazepine binds to and results in decreased activity of TRPV1 protein (PMID 12196597, 15249421, 16100529)
- capsazepine inhibits the reaction [1-oleoyl-2-acetylglycerol results in increased activity of TRPV1 protein] (PMID 18826653)
- capsazepine inhibits the reaction [Capsaicin promotes the reaction [TRPV1 protein results in increased uptake of Calcium]] (PMID 17575321)
- capsazepine inhibits the reaction [Eugenol results in increased activity of TRPV1 protein] (PMID 14514756)
- capsazepine inhibits the reaction [Hair Preparations promotes the reaction [TRPV1 protein results in increased uptake of Calcium]] (PMID 17575321)

Effects on cell and tissue processes:
- capsazepine inhibits the reaction [cyclohexyl carbamic acid 3'-carbamoylbiphenyl-3-yl ester results in decreased social behavior] (PMID 29169961)
